SSRI (Selective serotonin reuptake inhibitor) to hypertension
Adverse outcome pathway 226, AOP-Wiki. Short name: SSRI to hypertension

Events in order:
1. Molecular initiating event: Decreased, serotonin transporter activity [molecular level]
2. Key event: Decreased, intracellular serotonin [molecular level]
3. Key event: Increased, extracellular serotonin [molecular level]
4. Key event: Decreased, packaged serotonin [molecular level]
5. Key event: Activation, 5-HT2A (Serotonin 2A) [molecular level]
6. Key event: Decreased, synaptic release [molecular level]
7. Key event: Activate, PLC (Phospholipase C) [molecular level]
8. Key event: Decreased, extracellular serotonin [molecular level]
9. Key event: Increase, inositol triphosphate [molecular level]
10. Key event: Increase, intracellular calcium [cellular level]
11. Key event: Activate, calmodulin [molecular level]
12. Key event: Increase, myosin light chain phosphorylation [molecular level]
13. Key event: Increase, vascular smooth muscle contraction [molecular level]
14. Adverse outcome: Increase, hypertension [individual level]

Causal links:
- Decreased, serotonin transporter activity -> Decreased, intracellular serotonin (adjacent)
- Decreased, serotonin transporter activity -> Increased, extracellular serotonin (adjacent)
- Decreased, intracellular serotonin -> Decreased, packaged serotonin (adjacent)
- Increased, extracellular serotonin -> Activation, 5-HT2A (Serotonin 2A) (adjacent)
- Decreased, packaged serotonin -> Decreased, synaptic release (adjacent)
- Activation, 5-HT2A (Serotonin 2A) -> Activate, PLC (Phospholipase C) (adjacent)
- Decreased, synaptic release -> Decreased, extracellular serotonin (adjacent)
- Activate, PLC (Phospholipase C) -> Increase, inositol triphosphate (adjacent)
- Increase, inositol triphosphate -> Increase, intracellular calcium (adjacent)
- Increase, intracellular calcium -> Activate, calmodulin (adjacent)
- Activate, calmodulin -> Increase, myosin light chain phosphorylation (adjacent)
- Increase, myosin light chain phosphorylation -> Increase, vascular smooth muscle contraction (adjacent)
- Increase, vascular smooth muscle contraction -> Increase, hypertension (adjacent)

Prototypical stressors: SSRI (Selective serotonin reuptake inhibitor)